iMM1415: Miscellaneous
Organism: Mus musculus
12 reactions and 18 genes.

1. Decaprenyl synthase (DPPS), EC 2.5.1.91
   Farnesyl diphosphate + 7 Isopentenyl diphosphate -> All trans Decaprenyl diphosphate + 7 Diphosphate  (cytosol)

2. Catalase A  peroxisomal (CATp), EC 1.11.1.21, 1.11.1.6
   2 Hydrogen peroxide -> 2 H2O + O2  (peroxisome/glyoxysome)
   Genes: Cat

3. Carboxylic acid dissociation (H2CO3D)
   CO2 + H2O <-> Carbonic acid  (cytosol)
   Genes: Ca3 or Ca12 or Ca13 or Ca4 or Ca7 or Ca14 or Ca7 or Ca12 or Ca1 or Ca9 or Ca2

4. Carboxylic acid dissociation (H2CO3D2)
   H+ + Bicarbonate <-> Carbonic acid  (cytosol)

5. Carboxylic acid dissociation, mitochondrial (H2CO3D2m)
   H+ + Bicarbonate <-> Carbonic acid  (mitochondria)

6. Carboxylic acid dissociation (H2CO3Dm)
   CO2 + H2O <-> Carbonic acid  (mitochondria)
   Genes: Ca5a or Ca5b

7. Peroxidase (multiple substrates) (PRDX), EC 1.11.1.7, 1.11.1.21, 1.11.1.6
   Hydrogen peroxide + Methanol -> Formaldehyde + 2 H2O  (cytosol)
   Genes: Epx

8. Peroxidase (multiple substrates) (PRDXl), EC 1.11.1.7, 1.11.1.21, 1.11.1.6
   Hydrogen peroxide + Methanol -> Formaldehyde + 2 H2O  (lysosome)
   Genes: Mpo

9. Inorganic diphosphatase, endoplasmic reticulum (PPAer), EC 3.6.1.1
   H2O + Diphosphate -> H+ + 2 Phosphate  (endoplasmic reticulum)
   Genes: G6pc1 or G6pc3 or G6pc2

10. Inorganic diphosphatase, nuclear (PPAn), EC 3.6.1.1
   H2O + Diphosphate -> H+ + 2 Phosphate  (nucleus)

11. Thioredoxin (ubiquinone 10) reductase (NADPH) (TRDR2)
   H+ + NADPH + Ubiquinone-10 -> NADP+ + Ubiquinol-10  (cytosol)
   Genes: Txnrd1 or Txnrd1 or Txnrd1 or Txnrd1

12. Thioredoxin (ubiquinone 10) reductase (NADH) (TRDR3)
   H+ + NADH + Ubiquinone-10 -> NAD+ + Ubiquinol-10  (cytosol)
   Genes: Txnrd1 or Txnrd1 or Txnrd1 or Txnrd1

Genes: Cat, Ca3, Ca12, Ca13, Ca4, Ca7, Ca14, Ca1, Ca9, Ca2, Ca5a, Ca5b, Epx, Mpo, G6pc1, G6pc3, G6pc2, Txnrd1